# 6-aminohexanoate-oligomer exohydrolase
EC 3.5.1.46
Class: Hydrolases > Acting on carbon-nitrogen bonds, other than peptide bonds > In linear amides
Systematic name: N-(6-aminohexanoyl)-6-aminohexanoate exoamidohydrolase
Also called: 6-aminohexanoate-dimer hydrolase; nylB (gene name); 6-aminohexanoic acid oligomer hydrolase (ambiguous); N-(6-aminohexanoyl)-6-aminohexanoate amidohydrolase; nylon-6 hydrolase (ambiguous)

Reaction
* (1) [N-(6-aminohexanoyl)]n + H2O = [N-(6-aminohexanoyl)]n-1 + 6-aminohexanoate
* (2) N-(6-aminohexanoyl)-6-aminohexanoate + H2O = 2 6-aminohexanoate

Reactions in KEGG
* [N-(6-Aminohexanoyl)]n <=> N-(6-Aminohexanoyl)-6-aminohexanoate (R10979)
* [N-(6-Aminohexanoyl)]n(n) + H2O <=> [N-(6-Aminohexanoyl)]n(n-1) + 6-Aminohexanoate (R10975)
* N-(6-Aminohexanoyl)-6-aminohexanoate + H2O <=> 2 6-Aminohexanoate (R00059)

Substrates
* [N-(6-aminohexanoyl)]n; H2O; N-(6-aminohexanoyl)-6-aminohexanoate

Products
* [N-(6-aminohexanoyl)]n-1; 6-aminohexanoate

Pathways
* Caprolactam degradation (map00930)
* Microbial metabolism in diverse environments (map01120)

Comment
* The enzyme is involved in degradation of nylon-6 oligomers. It degrades linear oligomers of 6-aminohexanoate with a degree of polymerization of 2--20 by exo-type cleavage, removing residues sequentially from the N-terminus. Activity decreases with the increase of the polymerization number of the oligomer. cf. EC 3.5.1.117, 6-aminohexanoate-oligomer endohydrolase and EC 3.5.2.12, 6-aminohexanoate-cyclic-dimer hydrolase.

Orthologs
* 6-aminohexanoate-oligomer exohydrolase (nylB, K01453)

History
* EC 3.5.1.46 created 1983, modified 2014

References
* Kinoshita S et al. Purification and characterization of 6-aminohexanoic-acid-oligomer hydrolase of Flavobacterium sp. Ki72. Eur J Biochem 116:547-51 (1981) PMID:7262074
